Kinase or kinase group: EGFR (epidermal growth factor receptor)
Species: Bos taurus
Database: Phospho.ELM

Substrates and sites (1):
- PLCG1 (phospholipase C gamma 1): Y472 KHKKLAEGSAYEEVPTSVMYS; Y771 LEKIGTAEPDYGALYEGRNPG; Y783 ALYEGRNPGFYVEANPMPTFK; Y1254 RAREGSFEARYQQPFEDFRIS; PMID 1708307, 1689310
